TIMM29 (Homo sapiens): relations recorded in Comparative Toxicogenomics Database
This database curates links between chemicals and genes. Its gene-to-gene pairs are inferred by rule, often only because both genes are linked to the same chemical, so the cited papers may not show a direct effect.

TIMM29 is affected by Resveratrol [PMID 23557933]; aristolochic acid A [PMID 33212167]; copper(II) sulfate [PMID 19549813]; ivermectin [PMID 32959892]; sodium arsenite [PMID 33939924]; urethane [PMID 28818685]; valproic acid [PMID 29154799].
TIMM29 is in a complex with CAPRIN1.